Organism: Exiguobacterium sp. (strain ATCC BAA-1283 / AT1b)

Sub-pathway: D-ribose 5-phosphate from beta-D-ribopyranose
Step 1 of 2: D-ribose pyranase, gene rbsD (EAT1b_1518), UniProt C4KZD1, EC 5.4.99.62
  beta-D-ribopyranose = beta-D-ribofuranose [RHEA:25432]
  Location: Cytoplasm
  Function: Catalyzes the interconversion of beta-pyran and beta-furan forms of D-ribose.
  Evidence for the pathway: by sequence model

Pathway: D-ribose degradation (carbohydrate metabolism) in Exiguobacterium sp. (strain ATCC BAA-1283 / AT1b).
